MNXR154552: Aldehyde dehydrogenase (heptanal)

Reaction: Heptanoate + NADH = Heptanal + NAD(+) + H2O
Not balanced or not checked.
Compounds:
- Heptanoate (MNXM1093203; biggM:hpta)
- NADH (MNXM10; chebi:57945), C21H27N7O14P2, charge -2, SMILES NC(=O)C1=CN([C@@H]2O[C@H](COP(=O)([O-])OP(=O)([O-])OC[C@H]3O[C@@H](N4C=NC5=C4N=CN=C5N)[C@H](O)[C@@H]3O)[C@@H](O)[C@H]2O)C=CC1
- Heptanal (MNXM1093204; biggM:hptal)
- NAD(+) (MNXM8; chebi:57540), C21H26N7O14P2, charge -1, SMILES NC(=O)C1=CC=C[N+]([C@@H]2O[C@H](COP(=O)([O-])OP(=O)([O-])OC[C@H]3O[C@@H](N4C=NC5=C4N=CN=C5N)[C@H](O)[C@@H]3O)[C@@H](O)[C@H]2O)=C1
- H2O (WATER; mnx:WATER), H2O, charge 0, SMILES [H]O[H]

The same reaction in each source database:
- BiGG ALDD3C7_c (Aldehyde dehydrogenase (heptanal)): 2 H+ + Nicotinamide adenine dinucleotide - reduced + Heptanoate = H2O H2O + Nicotinamide adenine dinucleotide + Heptanal
